Pla2g15 (MGI:MGI:2178076)
GO-CAM causal activity model. Organism: Mus musculus.

Annotated activities:
- Pla2g15 has A2-type glycerophospholipase activity [direct assay: PMID 11790796]
- Pla2g15 acts causally upstream of or within ceramide metabolic process [direct assay: PMID 11790796]
- Pla2g15 has not phosphatidylcholine lysophospholipase A1 activity [direct assay: PMID 11790796]
Other statements:
- Pla2g15 (located in lysosome) [direct assay: PMID 29514215]
- Pla2g15 (located in mitochondrion) [high throughput direct assay: PMID 18614015]